Reaction: acetyl-CoA (MNXM1104266) + Co-E-Clth (MNXM499634) = carbon monoxide(1+) (MNXM726638) + CoA (MNXM727276) + a [methyl-Co(III) corrinoid Fe-S protein] (MNXM8875)
Not balanced or not checked.

The same reaction in each source database:
- ModelSEED: CoA + CO + Methylated-corrinoid-Fe-S-Proteins = Acetyl-CoA + Co-E-Clth

Names: ACETYLSYNCLTH-RXN.d; ACETYLSYNCLTH-RXN.m

Source identifiers: ModelSEED rxn27672, ModelSEED rxn27673
MetaNetX MNXR178099
